Transport Outer Membrane in Escherichia coli O26:H11 str. 11368
Subsystem of iECO26_1355, a genome-scale metabolic model of Escherichia coli O26:H11 str. 11368. It holds 1 reaction and 5 genes.

- H+ [periplasm] + Salmochelin-S4-Fe-III [extracellular space] => H+ [cytosol] + Salmochelin-S4-Fe-III [periplasm]. Salmochelin S4 Fe III transport via ton system extracellular, encoded by (fepA [ECO26_0658] or cirA [ECO26_3067]) and (tonB [ECO26_1764] and exbD [ECO26_4111] and exbB [ECO26_4112]). MetaNetX MNXR104258.